feruloyl diketide (cpd45836) in ModelSEED biochemistry

formula C12H11O5, charge -1, mass 235.216; SMILES COc1cc(/C=C/C(=O)CC(=O)[O-])ccc1O; InChIKey CXMRDTYDEINMSY-DUXPYHPUSA-M

Synonyms: feruloylacetate

MetaCyc CPD-22759

Formed in:
- H2O + Feruloyl-diketide-CoA => CoA + H+ + feruloyl diketide (rxn57183)
Consumed in:
- H+ + Feruloyl-CoA + feruloyl diketide <=> CoA + CO2 + Curcumin (rxn59082)
- H+ + 4-Coumaroyl-CoA + feruloyl diketide <=> CoA + CO2 + Demethoxycurcumin (rxn59983)